Reaction class: C1c-C1z:*-O2x:C1b+C5a+O1a-C1b+C1y+O1a; C5a-C1y:*-*:C1c+C1c+O5a-C1y+C1z+O1a; O1a-O2x:*-C1z:C1c-C1y
KEGG reaction class RC00377 (atom-type changes at the reaction centre, the different atoms and the matched atoms)

[Substrate-product pairs]
D-Fructose 6-phosphate / D-arabino-Hex-3-ulose 6-phosphate
beta-D-Fructose 6-phosphate / D-arabino-Hex-3-ulose 6-phosphate

[Reactions]
D-arabino-Hex-3-ulose 6-phosphate <=> D-Fructose 6-phosphate (R05339)
D-arabino-Hex-3-ulose 6-phosphate <=> beta-D-Fructose 6-phosphate (R09780)

[Pathways]
Pentose phosphate pathway (rn00030)
Methane metabolism (rn00680)
Metabolic pathways (rn01100)
Microbial metabolism in diverse environments (rn01120)
Carbon metabolism (rn01200)
Biosynthesis of amino acids (rn01230)

[Orthologs]
6-phospho-3-hexuloisomerase [EC:5.3.1.27] (K08094)
3-hexulose-6-phosphate synthase / 6-phospho-3-hexuloisomerase [EC:4.1.2.43 5.3.1.27] (K13831)
